A KEGG module

## Required orthologs, block by block
1) complex of cytochrome bd ubiquinol oxidase subunit I (cydA, K00425) + cytochrome bd ubiquinol oxidase subunit II (cydB, K00426) + [cytochrome bd-I ubiquinol oxidase subunit X (cydX, K00424) or cytochrome bd-II ubiquinol oxidase subunit AppX (appX, K22501)] Genes: E. coli cydA, appC, cydB, appB, cydX, appX.

## Logical definition
K00425+K00426+(K00424,K22501)

## Compounds
- Ubiquinol (C00390)
- Oxygen (C00007)
- H+ (C00080)
- Ubiquinone (C00399)
- H2O (C00001)

The module described above: Cytochrome bd ubiquinol oxidase
KEGG module M00153
Class: Pathway modules > Energy metabolism > ATP synthesis

## Pathways
- Oxidative phosphorylation (map00190)
- Metabolic pathways (map01100)

## Comment
- Terminal oxidase in the electron transport chain.
